3-ketodihydrosphingosine reductase (gene KDSR, UniProt Q2KIJ5, BMDBP00071)

Organism: Bos taurus
Type: enzyme
EC: 1.1.1.102
General function: Lipid transport and metabolism
Specific function: Catalyzes the reduction of 3-ketodihydrosphingosine (KDS) to dihydrosphingosine (DHS).

Reactions:
Sphinganine + NADPH => 3-Dehydrosphinganine + NADP

Pathways:
Lipid metabolism; Sphingolipid Metabolism (SMP0087244)

Associated metabolites:
NADP; NADPH; Sphinganine; NAD; 3-Dehydrosphinganine